Organism: Homo sapiens
Source: miRTarBase
Content: experimentally tested microRNA to target interactions; genes are those of the organism named

Weak evidence from HITS-CLIP, PMID 19536157 (3):
GLUL NPCA1 PNPO

Weak evidence from HITS-CLIP, PMID 21572407 (2):
RRP7A, ORAI2

Weak evidence from HITS-CLIP, PMID 22927820 (2):
ACOT9, GJD2

Weak evidence from HITS-CLIP, PMID 23313552 (3):
PPIL4, RPS19, SFT2D2

Weak evidence from HITS-CLIP, PMID 23824327 (42):
- ADAMTS4 (ADAM metallopeptidase with thrombospondin type 1 motif 4)
- ANKRD9 (ankyrin repeat domain 9)
- C1orf50 (chromosome 1 open reading frame 50)
- C2orf15 (chromosome 2 open reading frame 15)
- CCR6 (C-C motif chemokine receptor 6)
- CERS4 (ceramide synthase 4)
- DCTN6 (dynactin subunit 6)
- ELP2 (elongator acetyltransferase complex subunit 2)
- FAXC (failed axon connections homolog, metaxin like GST domain containing)
- FGD6 (FYVE, RhoGEF and PH domain containing 6)
- FRMD8 (FERM domain containing 8)
- FSD2 (fibronectin type III and SPRY domain containing 2)
- GALNT6 (polypeptide N-acetylgalactosaminyltransferase 6)
- GARIN1A (golgi associated RAB2 interactor 1A)
- GTF2H5 (general transcription factor IIH subunit 5)
- HYPK (huntingtin interacting protein K)
- IKZF3 (IKAROS family zinc finger 3)
- IL10RB (interleukin 10 receptor subunit beta)
- KIAA0930 (KIAA0930)
- LRAT (lecithin retinol acyltransferase)
- LRRC2 (leucine rich repeat containing 2)
- MYCBP (MYC binding protein)
- NPR1 (natriuretic peptide receptor 1)
- NUBPL (NUBP iron-sulfur cluster assembly factor, mitochondrial)
- NUDT3 (nudix hydrolase 3)
- OAS3 (2'-5'-oligoadenylate synthetase 3)
- PLEKHA1 (pleckstrin homology domain containing A1)
- PRR23A (proline rich 23A)
- RUNDC1 (RUN domain containing 1)
- SCN2B (sodium voltage-gated channel beta subunit 2)
- SKAP2 (src kinase associated phosphoprotein 2)
- SLC25A16 (solute carrier family 25 member 16)
- SLC25A33 (solute carrier family 25 member 33)
- SLC35F6 (solute carrier family 35 member F6)
- THAP1 (THAP domain containing 1)
- TIMM8A (translocase of inner mitochondrial membrane 8A)
- TRIM71 (tripartite motif containing 71)
- TTC38 (tetratricopeptide repeat domain 38)
- UBE2V2 (ubiquitin conjugating enzyme E2 V2)
- ZNF429 (zinc finger protein 429)
- ZNF440 (zinc finger protein 440)
- ZNF573 (zinc finger protein 573)

Weak evidence from HITS-CLIP, PMID 27418678 (32):
- AKR7A2 (aldo-keto reductase family 7 member A2)
- ANKS4B (ankyrin repeat and sterile alpha motif domain containing 4B)
- APOL6 (apolipoprotein L6)
- CCDC170 (coiled-coil domain containing 170)
- COX6B1 (cytochrome c oxidase subunit 6B1)
- ELMOD1 (ELMO domain containing 1)
- EPB42 (erythrocyte membrane protein band 4.2)
- FAM241A (family with sequence similarity 241 member A)
- GLB1L (galactosidase beta 1 like)
- GMEB1 (glucocorticoid modulatory element binding protein 1)
- H2BC8 (H2B clustered histone 8)
- HOOK3 (hook microtubule tethering protein 3)
- JAKMIP2 (janus kinase and microtubule interacting protein 2)
- KCNJ3 (potassium inwardly rectifying channel subfamily J member 3)
- LILRB1 (leukocyte immunoglobulin like receptor B1)
- MAGT1 (magnesium transporter 1)
- MCOLN2 (mucolipin TRP cation channel 2)
- METAP1 (methionyl aminopeptidase 1)
- MTA3 (metastasis associated 1 family member 3)
- NOS1 (nitric oxide synthase 1)
- OSTF1 (osteoclast stimulating factor 1)
- POLR3A (RNA polymerase III subunit A)
- RNF125 (ring finger protein 125)
- SNX2 (sorting nexin 2)
- STAR (steroidogenic acute regulatory protein)
- SWSAP1 (SWIM-type zinc finger 7 associated protein 1)
- TECPR1 (tectonin beta-propeller repeat containing 1)
- TRMT2B (tRNA methyltransferase 2B)
- ZBTB37 (zinc finger and BTB domain containing 37)
- ZNF426 (zinc finger protein 426)
- ZNF708 (zinc finger protein 708)
- ZNF878 (zinc finger protein 878)

Weak evidence from HITS-CLIP, PMID 28735896 (1):
AIRE

Weak evidence from PAR-CLIP, PMID 20371350 (5):
- ZNF277 (zinc finger protein 277)
- SLC30A9 (solute carrier family 30 member 9)
- CENPP (centromere protein P)
- CDC50B (cell division cycle 50 P4-ATPase accessory subunit B)
- IGFBP5 (insulin like growth factor binding protein 5)

Weak evidence from PAR-CLIP, PMID 21572407 (4):
CCND1, PPIL1, STOX2, ZBTB44

Weak evidence from PAR-CLIP, PMID 22012620 (1):
RPS27

Weak evidence from PAR-CLIP, PMID 22100165 (7):
VOPP1, MIR9-1HG, PGLS, PAPPA, LRIT3, FAM120AOS, TAB2

Weak evidence from PAR-CLIP, PMID 22291592 (1):
ZNF607

Weak evidence from PAR-CLIP, PMID 23446348 (5):
- USP42 (ubiquitin specific peptidase 42)
- CMPK1 (cytidine/uridine monophosphate kinase 1)
- ENO4 (enolase 4)
- OR7D2 (olfactory receptor family 7 subfamily D member 2)
- MAPK1 (mitogen-activated protein kinase 1)

Weak evidence from PAR-CLIP, PMID 23592263 (16):
BBC3 ZC3HAV1L SECISBP2L RBM27 PPP2R5E KLF3 RER1 YARS1 NCKAP1 SHISA6 SGPL1 SLC2A14 TAF1D TFPI CSRNP2 MRPL12

Weak evidence from PAR-CLIP, PMID 24398324 (3):
TUBB2A MED13 STRN

Weak evidence from PAR-CLIP, PMID 26701625 (10):
CDC25B, CLEC17A, CTXN1, EEIG1, H4C5, LMNB2, PLCD3, SPSB1, TMEM214, TULP3

Weak evidence from PAR-CLIP, PMID 27292025 (5):
- ATP6V0E1 (ATPase H+ transporting V0 subunit e1)
- CD47 (CD47 molecule)
- DNTTIP2 (deoxynucleotidyltransferase terminal interacting protein 2)
- ELK4 (ETS transcription factor ELK4)
- TMEM33 (transmembrane protein 33)

microRNA: hsa-miR-4708-5p
